Caption: Microglandular adenosis, atypical microglandular adenosis and acinic cell carcinoma likely constitute a low-grade triple-negative breast neoplasia family (middle pathway), characterized by recurrent TP53 mutations, 5q losses and 8q gains, and high levels of genetic instability, hallmark features of conventional high-grade triple-negative breast cancers (top pathway). Despite the lack of a myoepithelial cell layer, microglandular adenosis and atypical microglandular adenosis are not considered invasive lesions; therefore the progression from ductal carcinoma in situ to microglandular adenosis/atypical microglandular adenosis remains hypothetical as indicated by the dashed lines. Nevertheless, evidence favoring clonal relatedness between ductal carcinoma in situ and microglandular adenosis/atypical microglandular adenosis has been documented (, ). A second group of low-grade triple-negative neoplasms of the breast is underpinned by specific/pathognomonic genetic alterations, display low to intermediate levels of genetic instability and can be broadly categorized as salivary gland-like tumors of the breast, encompassing, most likely among others, secretory and adenoid cystic carcinomas. These special histologic types of triple-negative breast cancer are underpinned by ETV6-NTRK3 and MYB-NFIB fusion genes, respectively. *In their salivary gland counterparts, distinct genetic alterations but with likely similar functional effect have been described, such as MYBL1-NFIB fusion gene in adenoid cystic carcinomas () and ETV6 rearrangements with an unknown partner (ETV6-X) in mammary-analogue secretory carcinomas (), which theoretically also occur in the breast lesions. ACC, acinic cell carcinoma; AMGA, atypical microglandular adenosis; MGA, microglandular adenosis; TN, triple-negative; TNBC, triple-negative breast cancer. Solid lines, associations between lesions supported by molecular evidence; dashed line, hypothetical evolutionary associations.
Paper: Genetic Analysis of Microglandular Adenosis and Acinic Cell Carcinomas of the Breast Provides Evidence for the Existence of a Low-grade Triple-Negative Breast Neoplasia Family. Felipe C Geyer, et al. Mod Pathol. 2017 Jan;30(1):69-84. PMC5221420, F7
Pathway figure: Genetic Analysis of Microglandular Adenosis and Acinic Cell Carcinomas of the Breast Provides Evidence for the Existence of a Low-grade Triple-Negative Breast Neoplasia Family
